Reaction: 2-chloro-4-fluoromuconolactone = H(+) + 2-chloro-4-fluoromuconate
Mass and charge balanced.
Compounds:
- 2-chloro-4-fluoromuconolactone (MNXM14217; metacycM:CPD-10884), C6H3ClFO4, charge -1, SMILES O=C([O-])C[C@@]1(F)C=C(Cl)C(=O)O1
- H(+) (MNXM1; mnx:PROTON), H, charge 1, SMILES [H+]
- 2-chloro-4-fluoromuconate (MNXM9800; metacycM:CPD-10880), C6H2ClFO4, charge -2, SMILES O=C([O-])/C=C(F)\C=C(\Cl)C(=O)[O-]

The same reaction in each source database:
- MetaCyc: 2-chloro-4-fluoromuconate + H+ = 2-chloro-4-fluoromuconolactone
- ModelSEED: H+ + 2-chloro-4-fluoromuconate = 2-chloro-4-fluoromuconolactone

Names: RXN-10123.c

Source identifiers: MetaCyc RXN-10123, ModelSEED rxn20871
MetaNetX MNXR116338
